EC 3.6.3.35: manganese-transporting ATPase (BRENDA)
Reaction: ATP + H2O + Mn2+/out = ADP + phosphate + Mn2+/in
Class: Hydrolases > Acting on acid anhydrides > Acting on acid anhydrides to catalyse transmembrane movement of substances
Synonyms: ABC-type manganese permease complex